Organism: Mus musculus

Ligands in cell-cell communication lists:
A0A0R4J063: listed by OmniPath ligrecextra; PMID 16597617
B7ZCD3: listed by OmniPath ligrecextra; PMID 32196115
D3YWD4: listed by OmniPath ligrecextra; stimulation; PMID 8663044, 25772309, 7592624, 23331499, 16597617
E9QB01: listed by OmniPath ligrecextra; PMID 12121226
Fgf1 (Fibroblast growth factor 1): listed by OmniPath ligrecextra; stimulation; PMID 10618369, 8663044, 11069186, 16597617, 7499435, 25241761, 17145710, 21071413, 33961781, 25772309, 10339576, 23597563, 14732692, 8576175, 11714710, 1697263, 22955284, 23331499, 22057274
Fgf10 (Fibroblast growth factor 10): listed by OmniPath ligrecextra; stimulation; PMID 16597617, 17145710, 21071413, 8663044, 12591959, 25772309, 25241761, 9582367, 10339576, 23331499
Fgf11 (Fibroblast growth factor 11): listed by OmniPath ligrecextra; PMID 16597617
Fgf12 (Fibroblast growth factor 12): listed by OmniPath ligrecextra; PMID 16597617
Fgf13 (Fibroblast growth factor 13): listed by OmniPath ligrecextra; PMID 16597617
Fgf15 (Fibroblast growth factor 15): listed by OmniPath ligrecextra; stimulation; PMID 25772309, 16597617
Fgf16 (Fibroblast growth factor 16): listed by OmniPath ligrecextra; stimulation; PMID 25772309, 15621532, 16597617
Fgf17 (Fibroblast growth factor 17): listed by OmniPath ligrecextra; stimulation; PMID 25772309, 8663044, 10751172, 23331499, 16597617, 10381577
Fgf18 (Fibroblast growth factor 18): listed by OmniPath ligrecextra; stimulation; PMID 25772309, 8663044, 10751172, 23331499, 16597617
Fgf2 (Fibroblast growth factor 2): listed by OmniPath ligrecextra; stimulation; PMID 16597617, 17145710, 10830168, 18332103, 33961781, 11390973, 25772309, 8663044, 17981115, 26267536, 1697263, 10950949, 23331499, 11121055, 7687739
Fgf20 (Fibroblast growth factor 20): listed by OmniPath ligrecextra; stimulation; PMID 25772309, 15621532, 16597617
Fgf21 (Fibroblast growth factor 21): listed by OmniPath ligrecextra; stimulation; PMID 16597617
Fgf22 (Fibroblast growth factor 22): listed by OmniPath ligrecextra; stimulation; PMID 12591959, 25772309, 8663044, 23331499, 16597617
Fgf23 (Fibroblast growth factor 23): listed by OmniPath ligrecextra; stimulation; PMID 16081635, 12032146, 16597617
Fgf4 (Fibroblast growth factor 4): listed by OmniPath ligrecextra; stimulation; PMID 11486033, 8663044, 25772309, 23331499, 16597617
Fgf5 (Fibroblast growth factor 5): listed by OmniPath ligrecextra; stimulation; PMID 11876253, 25772309, 8386828, 38637504, 16597617
Fgf6 (Fibroblast growth factor 6): listed by OmniPath ligrecextra; stimulation; PMID 8663044, 25772309, 23331499, 16597617
Fgf7 (Fibroblast growth factor 7): listed by OmniPath ligrecextra; stimulation; PMID 7687739, 8663044, 16597617, 7499435, 21071413, 11121055, 25772309, 10339576, 12591959, 1309608, 11714710, 9582367, 10950949, 27192911, 23331499
Fgf9 (Fibroblast growth factor 9): listed by OmniPath ligrecextra; PMID 8576175, 25772309, 8663044, 16597617
Il17rd (Interleukin-17 receptor D): listed by OmniPath ligrecextra; inhibition
Klb (Beta-klotho): listed by OmniPath ligrecextra; stimulation
Mapk1 (Mitogen-activated protein kinase 1): listed by OmniPath ligrecextra; inhibition
Pf4 (Platelet factor 4): listed by OmniPath ligrecextra; stimulation; PMID 9558385
Q80ZL6: listed by OmniPath ligrecextra; stimulation; PMID 8663044, 25772309, 10751172, 23331499, 16597617, 16384934
Rps27a (Ubiquitin-ribosomal protein eS31 fusion protein): listed by OmniPath ligrecextra
Uba52 (Ubiquitin-ribosomal protein eL40 fusion protein): listed by OmniPath ligrecextra
Ubb (Polyubiquitin-B): listed by OmniPath ligrecextra
Ubc (Polyubiquitin-C): listed by OmniPath ligrecextra

Receptor: E9QK53